Curated chemical-gene interactions, Comparative Toxicogenomics Database
Organism: Homo sapiens

The compound metabolite results in increased activity of protein:
- AHR (PMID 26252339)

The compound results in increased activity of protein:
- AHR (PMID 26252339)

The compound results in increased expression of protein:
- CYP1B1 (PMID 19365803)

Interactions in context:
- CYP1A1 protein results in increased metabolism of the compound (PMID 26252339)
- CYP1A2 protein results in increased metabolism of the compound (PMID 26252339)
- CYP1B1 protein results in increased metabolism of the compound (PMID 26252339)

Compound: 1-chloropyrene (MeSH C040345)
